Nitramine
KEGG compound C10163

## Properties
* Formula: C10H19NO
* Exact mass: 169.1467
* Mol weight: 169.26

## Classification
* Phytochemical compounds > Alkaloids > Alkaloids derived from lysine > Piperidine alkaloids

## Cross-references
* CAS: 49620-06-6
* PubChem: 12349
* KNApSAcK: C00002060
* NIKKAJI: J21.667D
